# MAPK14 (mitogen-activated protein kinase 14)

Organism: Homo sapiens
Source: Phospho.ELM

Substrates and sites (21):
- RPS6KA4 (ribosomal protein S6 kinase A4): S196 FLTEEKERTFSFCGTIEYMAP; S343 EEFTRLEPVYSPPGSPPPGDP; S347 RLEPVYSPPGSPPPGDPRIFQ; S360 PGDPRIFQGYSFVAPSILFDH; T568 RPQSPGVPMQTPCFTLQYAAP; PMID 10806207
- PPARGC1A (PPARG coactivator 1 alpha): T263 AKPTTLSLPLTPESPNDPKGS; S266 TTLSLPLTPESPNDPKGSPFE; T299 SGTAGLTPPTTPPHKANQDNP; PMID 11741533
- ATF2 (activating transcription factor 2): T53 DSVIVADQTPTPTRFLKNCEE; PMID 11971971, 11896587
- SLC9A1 (solute carrier family 9 member A1): T718 YEPKEDLPVITIDPASPQSPE; S723 DLPVITIDPASPQSPESVDLV; S726 VITIDPASPQSPESVDLVNEE; S729 IDPASPQSPESVDLVNEELKG; PMID 11604491
- KRT8 (keratin 8): S74 TAVTVNQSLLSPLVLEVDPNI; PMID 11788583
- CASP3 (caspase 3): S150 TNFFRGDRCRSLTGKPKLFII; PMID 14970175
- ELK1 (ETS transcription factor ELK1): S383 PPSIHFWSTLSPIAPRSPAKL; S389 WSTLSPIAPRSPAKLSFQFPS; PMID 9130707, 8887554
- MAPKAPK2 (MAPK activated protein kinase 2): T25 PAPAPPPQPPTPALPHPPAQP; T222 KETTSHNSLTTPCYTPYYVAP; S272 PFYSNHGLAISPGMKTRIRMG; T334 WIMQSTKVPQTPLHTSRVLKE; PMID 8846784
- KHDRBS1 (KH RNA binding domain containing, signal transduction associated 1): S58 GGGSRGGARASPATQPPPLLP; T84 PDATVGGPAPTPLLPPSATAS; PMID 12478298
- CASP8 (caspase 8): S347 TSQFTGLKCPSLAGKPKVFFI; PMID 14970175
- ENSP00000267569: T148 TCIVRTDSVKTPESEGNPLLE; PMID 12225289
- NCF1 (neutrophil cytosolic factor 1): S345 RRRQARPGPQSPGSPLEEERQ; S348 QARPGPQSPGSPLEEERQTQR; PMID 15629715
- MAPKAPK5 (MAPK activated protein kinase 5): T182 FAKIDQGDLMTPQFTPYYVAP; PMID 9628874
- PAK6 (p21 (RAC1) activated kinase 6): S165 HKQMPWPEPQSPRVLPNGLAA; PMID 15550393
- RPS6KA5 (ribosomal protein S6 kinase A5): S360 EEFTEMDPTYSPAALPQSSEK; T581 LKPPDNQPLKTPCFTLHYAAP; PMID 15568999
- MEF2C (myocyte enhancer factor 2C): T293 NNSQSAQSLATPVVSVATPTL; T300 SLATPVVSVATPTLPGQGMGG; PMID 9069290
- TAB1 (TGF-beta activated kinase 1 (MAP3K7) binding protein 1): S423 SQGQMVNGAHSASTLDEATPT; T431 AHSASTLDEATPTLTNQSPTL; S438 DEATPTLTNQSPTLTLQSTNT; PMID 14592977
- ESR1 (estrogen receptor 1): T311 SKKNSLALSLTADQMVSALLD; PMID 12138194
- NFATC4 (nuclear factor of activated T cells 4): S168 AGAQGGGAFFSPSPGSSSLSS; S170 AQGGGAFFSPSPGSSSLSSWS; PMID 11997522
- MEF2A (myocyte enhancer factor 2A): T312 SSSQATQPLATPVVSVTTPSL; T319 PLATPVVSVTTPSLPPQGLVY; S408 QNISIKSEPISPPRDRMTPSG; S453 QPQPRQEMGRSPVDSLSSSSS; PMID 9858528, 12586839
- JUNB (JunB proto-oncogene, AP-1 transcription factor subunit): S79 FSGQGSDTGASLKLASSELER; PMID 15308641
